iECSP_1301: Cysteine Metabolism
Organism: Escherichia coli O157:H7 str. TW14359
14 reactions and 25 genes.

1. Alanyl aminopeptidase (cys-gly) (AMPTASECG), EC 3.4.11.2, 3.4.13.18, 3.4.11.23, 3.4.11.1, 3.4.13.-
   Cys Gly + H2O -> L-Cysteine + Glycine  (cytosol)
   Genes: pepD [ECSP_0271] or pepN [ECSP_1037] or pepA [ECSP_5361] or pepB [ECSP_3467]

2. Cysteine Desulfhydrase (CYSDS), EC 4.4.1.28, 4.4.1.8, 4.4.1.1
   L-Cysteine + H2O -> Hydrogen sulfide + Ammonium + Pyruvate  (cytosol)
   Genes: tnaA [ECSP_4756] or metC [ECSP_3984]

3. Cysteine synthase (CYSS), EC 2.5.1.47, 2.5.1.65
   O-Acetyl-L-serine + Hydrogen sulfide -> Acetate + L-Cysteine + H+  (cytosol)
   Genes: cysK [ECSP_3362] or cysM [ECSP_3368]

4. L-cysteine sulfinic acid desulfurase (CYSSADS), EC 4.1.1.12, 4.4.1.1
   3-Sulfino-L-alanine + 2 H+ -> L-Alanine + Sulfur dioxide  (cytosol)
   Genes: csdA [ECSP_3762]

5. D-cysteine desulfhydrase (CYSDDS), EC 4.4.1.15
   D-Cysteine + H2O -> Hydrogen sulfide + Ammonium + Pyruvate  (cytosol)
   Genes: dcyD [ECSP_2523]

6. 3-mercaptopyruvate sulfurtransferase (MCPST), EC 2.8.1.2
   Hydrogen cyanide + Mercaptopyruvate -> H+ + Pyruvate + Thiocyanate  (cytosol)
   Genes: sseA [ECSP_3465]

7. Sulfate adenyltransferase (SADT2), EC 2.7.7.4
   ATP + GTP + H2O + Sulfate -> Adenosine 5'-phosphosulfate + GDP + Phosphate + Diphosphate  (cytosol)
   Genes: cysN [ECSP_3699] and cysD [ECSP_3700]

8. Adenylyl-sulfate kinase (ADSK), EC 2.7.1.25
   Adenosine 5'-phosphosulfate + ATP -> ADP + H+ + 3'-Phosphoadenylyl sulfate  (cytosol)
   Genes: cysC [ECSP_3698]

9. Phosphoadenylyl-sulfate reductase (thioredoxin) (PAPSR), EC 1.8.4.8
   3'-Phosphoadenylyl sulfate + Reduced thioredoxin -> 2 H+ + Adenosine 3',5'-bisphosphate + Sulfite + Oxidized thioredoxin  (cytosol)
   Genes: (cysH [ECSP_3711] and trxC [ECSP_3529]) or (cysH [ECSP_3711] and trxA [ECSP_4829])

10. 3',5'-bisphosphate nucleotidase (BPNT), EC 3.1.3.7, 3.1.3.97
   H2O + Adenosine 3',5'-bisphosphate -> AMP + Phosphate  (cytosol)
   Genes: cysQ [ECSP_5316]

11. Sulfite reductase (NADPH2) (SULR), EC 1.8.1.2
   5 H+ + 3 NADPH + Sulfite -> 3 H2O + Hydrogen sulfide + 3 NADP+  (cytosol)
   Genes: cysI [ECSP_3712] and cysJ [ECSP_3713]

12. Phosphoadenylyl-sulfate reductase (glutaredoxin) (PAPSR2), EC 1.8.4.8
   Glutaredoxin (reduced) + 3'-Phosphoadenylyl sulfate -> Glutaredoxin (oxidized) + 2 H+ + Adenosine 3',5'-bisphosphate + Sulfite  (cytosol)
   Genes: (cysH [ECSP_3711] and grxA [ECSP_0949]) or (cysH [ECSP_3711] and grxB [ECSP_1365]) or (cysH [ECSP_3711] and grxD [ECSP_2219]) or (cysH [ECSP_3711] and grxC [ECSP_4607])

13. Serine O-acetyltransferase (SERAT), EC 2.3.1.30
   Acetyl-CoA + L-Serine <-> O-Acetyl-L-serine + CoA  (cytosol)
   Genes: cysE [ECSP_4604]

14. S-sulfo-L-cysteine sulfite lyase (SCYSSL)
   2 Reduced glutathione + S-Sulfo-L-cysteine -> L-Cysteine + Oxidized glutathione + H+ + Sulfite  (cytosol)

Genes: cysC, pepD, pepN, pepA, pepB, cysQ, tnaA, metC, cysK, cysM, csdA, dcyD, sseA, cysH, trxC, trxA, grxA, grxB, grxD, grxC, cysN, cysD, cysE, cysI, cysJ